The Amphiphilic Conjugated Polymer Nanoparticle-inducing pores (CPN-P) Family (TC 1.O.5)

Transporter Classification Database family. Class 1: Channels/Pores; subclass 1.O: .

The Amphiphilic Conjugated Polymer Nanoparticle-inducing pore (CPN-P) Family Biophysicochemical interactions at the nano-bio interface are important for basic cell biology and applications in nanomedicine and nanobiosensors. The extracellular surface potential and topographical changes of live cell membranes interacting with polymeric nanomaterials using a scanning ion conductance microscopy-based potential imaging technique have been characterized (Chen et al. 2018). Two structurally similar amphiphilic conjugated polymer nanoparticles (CPNs) containing different functional groups (i.e., primary amines versus guanidine) have been used to study incubation time and functional group-dependent extracellular surface potential and topographic changes (Chen et al. 2018). Transmembrane pores, which induce significant changes in potential, only appeared transiently in the live cell membranes during the initial interactions. The cells were able to self-repair the damaged membrane and become resilient to prolonged CPN exposure.